Nrf2 signaling pathway as a therapeutic target for intestinal inflammation
Therapeutic Agents Targeting the Nrf2 Signaling Pathway to Combat Oxidative Stress and Intestinal Inflammation in Veterinary and Translational Medicine. Muhammad Zahoor Khan, et al. Vet Sci. 2026 Jan;13(1). PMC12846341, F2

Nrf2 signaling pathway as a therapeutic target for intestinal inflammation. The figure depicts the Keap1-Nrf2 regulatory axis, showing how Nrf2 activation leads to transcription of antioxidant response element (ARE)-dependent genes including HO-1, NQO1, and glutathione synthesis enzymes, ultimately providing protection against oxidative stress and inflammation in intestinal epithelial cells

Candidate Homo sapiens genes, from OCR of the figure and alias matching: CUL3, KEAP1, CAT, OCLN, CLDN3, CLDN1
Candidate Mus musculus genes, from OCR of the figure and alias matching: Cul3, Keap1, Cat, Nq1, Il1, Ocln, Cldn3, 106821731, Cldn1
